clinofibrate
Rattus norvegicus, Comparative Toxicogenomics Database, MeSH C006231

Clinofibrate results in increased activity of protein:
- Cat, Crat (PMID 3625448)
